Organism: Aeromonas hydrophila subsp. hydrophila (strain ATCC 7966 / DSM 30187 / BCRC 13018 / CCUG 14551 / JCM 1027 / KCTC 2358 / NCIMB 9240 / NCTC 8049)

Sub-pathway: D-ribose 5-phosphate from beta-D-ribopyranose
Step 1 of 2: D-ribose pyranase, gene rbsD (AHA_2309), UniProt A0KKN1, EC 5.4.99.62
  beta-D-ribopyranose = beta-D-ribofuranose [RHEA:25432]
  Location: Cytoplasm
  Evidence for the pathway: by sequence model

Pathway: D-ribose degradation (carbohydrate metabolism) in Aeromonas hydrophila subsp. hydrophila (strain ATCC 7966 / DSM 30187 / BCRC 13018 / CCUG 14551 / JCM 1027 / KCTC 2358 / NCIMB 9240 / NCTC 8049).
